Matriptase-2 in the hepcidin regulatory pathway
Matriptase-2 (TMPRSS6): a proteolytic regulator of iron homeostasis. Andrew J. Ramsay, et al. Haematologica. 2009 Jun;94(6):840-849. PMC2688576, F3

The role of matriptase-2 in the hepcidin regulatory pathway. Beginning extracellularly (top of panel), BMP-2,-4 or -6 bind to the co-receptor membrane hemojuvelin (m-HJV) and the BMP receptor (BMPR). This initiates phosphorylation of SMAD-1,-5 and -8 and formation of heteromeric complexes with the common mediator Smad4. Following nuclear translocation, the heteromeric SMAD complexes stimulate transcription of the HAMP gene. Negative regulation of the BMP-HJV-hepcidin pathway (designated by dashed red arrows) is mediated through the proteolytic processing of m-HJV by matriptase-2. Additional negative regulation of hepcidin transcription is provided by soluble hemojuvelin (s-HJV), which acts as an antagonist of the BMP pathway by competing with m-HJV for BMP ligands.
